UMP biosynthesis via de novo pathway in Chloroflexus aurantiacus (strain ATCC 29364 / DSM 637 / Y-400-fl)

Class: Pyrimidine metabolism

Sub-pathway: (S)-dihydroorotate from bicarbonate
Step 2 of 3: Aspartate carbamoyltransferase catalytic subunit, gene pyrB (Chy400_2043), UniProt B9LFU5, EC 2.1.3.2
  carbamoyl phosphate + L-aspartate = N-carbamoyl-L-aspartate + phosphate + H(+) [RHEA:20013]
  Evidence for the pathway: by sequence model

Sub-pathway: orotate from (S)-dihydroorotate (quinone route)
Step 1 of 1: Dihydroorotate dehydrogenase (quinone), gene pyrD (Chy400_4240), UniProt B9LHC1, EC 1.3.5.2
  (S)-dihydroorotate + a quinone = orotate + a quinol [RHEA:30187]
  Cofactors: FMN
  Location: Cell membrane; Peripheral membrane protein
  Function: Catalyzes the conversion of dihydroorotate to orotate with quinone as electron acceptor.
  Evidence for the pathway: by sequence model
